dithiane
Drosophila simulans, Comparative Toxicogenomics Database, MeSH C438055

Interactions in context:
- dithiane inhibits the reaction [1-(4-ethynylphenyl)-4-propyl-2,6,7-trioxabicyclo(2.2.2)octane binds to RDL protein] (PMID 7885191)
